Pathway figure: Signaling functions of KBs and KD for anti-apoptosis, antioxidant defense, and epigenetic and post-translational modifications
Paper: Molecular Mechanisms of Neuroprotection by Ketone Bodies and Ketogenic Diet in Cerebral Ischemia and Neurodegenerative Diseases. Jiwon Jang, et al. Int J Mol Sci. 2024 Jan;25(1). PMC10779133, F3
Possible Homo sapiens genes, matched automatically to the figure's text: FOXO1, NOX4, UCP2, SOD2, G6PD, BDNF

Caption: Signaling functions of KBs and KD for anti-apoptosis, antioxidant defense, and epigenetic and post-translational modifications. (A) KBs exert beneficial effects by inducing anti-apoptotic and antioxidant defenses. KBs and KD protect neurons from apoptosis by inhibiting the mitochondrial permeability transition pore (mPTP), mt ROS production, and caspase activation. KBs and KD induce antioxidant defenses through the SIRT1/2/3, PGC1α, FOXO1/3a, and ERK/CREB/eNOS pathways and acetylation of histones, resulting in stress resistance and neuroprotection. The antioxidant Nrf2 signaling pathway is activated via acute ROS. (B) KBs and KD exhibit their beneficial effects through epigenetic and post-translational modifications of histones and non-histone proteins. KBs exert their neuroprotective effects through the SIRT1/AMPK/PGC1α pathway in a NAD+-dependent manner. Additionally, KBs regulate HDAC and p300 to promote acetylation at lysine 27 of histone H3 (H3K27Ac, Kac). KBs increase brain-derived neurotrophic factor (BDNF) expression by inducing acetylation (Kac), increasing trimethylation at lysine 4 (H3K4me3, Kme3), decreasing trimethylation of H3K27 (H3K27me3, Kme3), reducing ubiquitination at lysine 119 of histone H2A (H2AK119ub, Kub), and increasing β-hydroxybutyrylation on lysine 9 of histone H3 (H3K9bhb, Kbhb). KBs also increase the Kbhb of CaMKIIα, thereby reducing CaMKIIα activity and drug addiction. All arrows indicate activation and truncated cut lines indicate inhibition
